Predicted human protein complexes, hu.MAP 2.0, confidence level 3 of 5 (1 is the highest)

Complex 02756: TSPAN17, TMT1A
Complex 02790: C11orf54, HYI
Complex 02799: NPLOC4, UFD1
Complex 02804: GNG11, GNAI3, GNB2, GNB1, GNG5
Complex 02808: IFFO1, XRCC4, APTX, LIG4
Complex 02813: FLNA, CLTA, CLTC
Complex 02831: KPNA4, UBE2I, KPNA3, KPNB1, RCC1
Complex 02836: XRCC6, XRCC5, WRN
Complex 02841: H3-3A;H3-3B, SGO2
Complex 02844: EPB41L1, DDAH2, DDAH1
Complex 02847: ATAD5, RFC3, RFC2, RFC4, RFC5, RFC1
Complex 02849: TRIM68, PRELP
Complex 02880: IFNA21, IFNA14, IFNAR2, IFNA6
Complex 02883: STAMBPL1, PICALM, CLTCL1
Complex 02887: GPR35, POTEE
Complex 02893: BBS12, MKKS
Complex 02946: KIAA0753, CEP131, CCDC14
Complex 02961: MAPKAPK5, ZNF468, MAPK6
Complex 02992: GTF2F2, GTF2F1, GTF2E1, GTF2E2, SIN3A
Complex 03002: CCDC32, AP2S1, AP2A2, AP2M1, FCHO2, STON2, AAK1
Complex 03009: PSG8, PSG5, PSG1, PSG6, PSG3
Complex 03011: SIPA1L2, SIPA1L1, DYRK1A, LZTS1, LZTS2
Complex 03012: GALNT10, LYPD3
Complex 03026: DYNLRB1, DYNC2I2, DYNLT1
Complex 03029: CSNK1D, GAPVD1, CSNK1E
Complex 03033: FAM98A, FBXO31
Complex 03034: SLC9A6, SLC9A7
Complex 03043: IER3IP1, WASHC3, MGAT4A, WASHC5, HSBP1
Complex 03063: NPM3, NPM1, NCL
Complex 03083: KIF5B, KLC4, KLC2
Complex 03089: FANCD2, TNPO1
Complex 03095: CRAMP1, GON4L
Complex 03111: TBC1D19, LRRC49, CSTPP1, TPGS1, SANBR, NICN1
Complex 03116: WDR59, GRB10
Complex 03127: DEPDC1B, TXNDC17, DAPK1, IFI30
Complex 03128: TPD52L1, RPS5
Complex 03132: AKR1D1, AKR1C1, PRDX5, GSTO1, ENO3
Complex 03138: CABIN1, CDIN1, ASF1A, ASF1B, CDAN1, UBN2, UBN1
Complex 03153: MSL1, MSL3, MSL3P1
Complex 03160: SPECIALin_UniProt_but_no_gene, U2AF1L4